Pathway figure: Perturbation of ER protein processing pathway at 24 h after MPP+ treatment
Paper: Neurotoxin-Induced Pathway Perturbation in Human Neuroblastoma SH-EP Cells. Jin Hwan Do. Mol Cells. 2014 Sep 30;37(9):672-684. PMC4179136, F6
Possible Homo sapiens genes, matched automatically to the figure's text: CANX, CALR, PREB, MOGS, CRYAA, PLAA, VCP, SVIP, BCL3, ATF6, DERL2, DDIT3, SEC31A, GANAB, BCAP31, DBT, STUB1

Caption: Perturbation of ER protein processing pathway at 24 h after MPP+ treatment. (A) Perturbed (upregulated/downregulated) genes in the ER protein processing pathway (B) Propagation of perturbation in the ER protein processing pathway and total perturbation of each gene. The red arrows represent propagation of perturbation via the signaling cascade.
